EC 2.3.3.1: citrate (Si)-synthase (BRENDA) (part 1 of 2)
Reaction: acetyl-CoA + H2O + oxaloacetate = citrate + CoA
Class: Transferases > Acyltransferases > Acyl groups converted into alkyl groups on transfer
Synonyms: (R)-citric synthase, citrate oxaloacetate-lyase ((pro-3S)-CH2COO---> acetyl-CoA), citrate synthase, citrate synthase isoform a, citrate synthase isoform b, CS, EC 4.1.3.7
BRENDA pathways: citric acid cycle; methylaspartate cycle; propionate fermentation
KEGG pathways: Biosynthesis of secondary metabolites; Glyoxylate and dicarboxylate metabolism; Microbial metabolism in diverse environments; Propanoate metabolism
MetaCyc pathways: 2-methylcitrate cycle I; 2-methylcitrate cycle II; TCA cycle I (prokaryotic); TCA cycle II (plants and fungi); TCA cycle III (animals); TCA cycle IV (2-oxoglutarate decarboxylase); TCA cycle V (2-oxoglutarate synthase); TCA cycle VI (Helicobacter); TCA cycle VII (acetate-producers); ethene biosynthesis V (engineered); glyoxylate cycle; methylaspartate cycle; mixed acid fermentation; nitrogen remobilization from senescing leaves; partial TCA cycle (obligate autotrophs)

Protein:
- Solanum lycopersicum, Sus scrofa, Yarrowia lipolytica, Bos taurus, Homo sapiens, Rattus norvegicus, Gallus gallus, Mus musculus, no activity in Syntrophus aciditrophicus, Acetivibrio thermocellus [Jeffery 1988, Kurz 1995, Morgunov 1994, Kelly 1992, Sylven 1989, Winger 2000, Leek 2001, Schlichtholz 2005, Chow 2005, Mishra 2005, van der Kamp 2008, Kohn 2007, Beard 2008, Zanatta 2009, Weina 2009, Freitas 2010, Agostinho 2011, Crumbley 2012, Kim 2015, Kim 2013, Xiong 2018]
- Wistar-Furth, citrate synthase deficient strain, 28% decreased activity compared to wild-type; Rattus norvegicus [Ullian 2000]
- adult male; Rattus norvegicus [Correa 2007]
- male Wistar rats; Rattus norvegicus [da Silva Pimenta 2007]
- strain ATCC 14123; Nitrobacter winogradskyi [Takahashi 1994]
- CS (O75390); Homo sapiens [Cheng 2009, Schlachter 2019]
- CS (P00889); Sus scrofa [Ahrman 2007]
- CS (P23007); Gallus gallus [Kumar 2004]
- Cs (Q9CZU6); Mus musculus [Alhindi 2019]
- CYME_CMQ191C (M1VAG1); Cyanidioschyzon merolae, Cyanidioschyzon merolae NIES-3377 [Nishii 2023]
- gltA (O34002); antarctic bacterium DS2-3R [Kumar 2004]
- gltA (Q53554); Pyrococcus furiosus [Kumar 2004]

Reaction and mechanism:
- acetyl-CoA + H2O + oxaloacetate = citrate + CoA (active site His320); Sus scrofa [Kurz 1995]
- acetyl-CoA + H2O + oxaloacetate = citrate + CoA (high-level ab initio quantum mechanical/molecular mechanical modelling of citryl-CoA formation in citrate synthase reveals that an arginine residue acts as the proton donor); Gallus gallus [van der Kamp 2008]
- acetyl-CoA + H2O + oxaloacetate = citrate + CoA (mechanism); Sus scrofa [Kurz 1995]

Natural substrates and products:
- acetyl-CoA + H2O + oxaloacetate -> citrate + CoA; Cyanidioschyzon merolae, Cyanidioschyzon merolae NIES-3377 [Nishii 2023]
- acetyl-CoA + oxaloacetate + H2O -> citrate + CoA; Solanum lycopersicum, Nitrobacter winogradskyi, Rattus norvegicus [Jeffery 1988, Takahashi 1994, Ullian 2000]
- acetyl-CoA + oxaloacetate + H2O -> citrate + CoA (entry step to tricarboxylic acid cycle); Bos taurus [Winger 2000]
- acetyl-CoA + oxaloacetate + H2O -> citrate + CoA (key enzyme of tricarboxylic acid cycle); Bos taurus [Winger 2000]

Substrates and products:
- acetyl-CoA + H2O + oxaloacetate -> citrate + CoA; Rattus norvegicus, Mus musculus, Homo sapiens [Freitas 2010, Agostinho 2011, Crumbley 2012, Schlachter 2019]
- acetyl-CoA + oxaloacetate + H2O -> citrate + CoA; Yarrowia lipolytica, Sus scrofa, Bos taurus, Homo sapiens [Morgunov 1994, Kelly 1992, Sylven 1989, Winger 2000, Leek 2001]
- acetyl-CoA + oxaloacetate + H2O <=> citrate + CoA (intermediate citryl-CoA); Sus scrofa [Kurz 1995]

Metals and ions:
- no activation by metal ions; Nitrobacter winogradskyi [Takahashi 1994]

Activators (+):
- aldosterone; Rattus norvegicus [Ullian 2000]

Inhibitors (-):
- 2 mM NaCl and KCl have no effect on the activity of the enzyme. The enzyme is not inhibited by pyruvate and succinate; Cyanidioschyzon merolae [Nishii 2023]
- 2-oxoglutarate (no inhibition); Nitrobacter winogradskyi [Takahashi 1994]
- 2-oxoglutarate (the enzyme activity decreases to 64% in the presence of 5 mM 2-oxoglutarate); Cyanidioschyzon merolae [Nishii 2023]
- 3,3-thiodipropionate (substrate acetyl-CoA, competitive; substrate oxaloacetate, competitive); Homo sapiens [Schlachter 2019]
- 3,3-thiodipropionic acid (competitive inhibition versus acetyl-CoA and versus oxaloacetate); Homo sapiens [Schlachter 2019]
- 3-phosphonopropionic acid (competitive inhibition versus acetyl-CoA and versus oxaloacetate); Homo sapiens [Schlachter 2019]
- 3-phosphopropionate (substrate acetyl-CoA, competitive; substrate oxaloacetate, competitive); Homo sapiens [Schlachter 2019]
- ADP (in the presence of 1 mM and 5 mM ADP, the activity of the enzyme decreases to 71% and 44%, respectively); Cyanidioschyzon merolae [Nishii 2023]
- AMP (in the presence of 5 mM AMP, the activity of the enzyme decreases to 86%); Cyanidioschyzon merolae [Nishii 2023]
- amphetamine (valproate reverses and lithium prevents the enzyme inhibition); Rattus norvegicus [Correa 2007]
- ATP; Solanum lycopersicum [Jeffery 1988]
- ATP (in the presence of 1 mM and 5 mM ATP, the activity of the enzyme decreases to 50% an 16%, respectively); Cyanidioschyzon merolae [Nishii 2023]
- ATP (no inhibition); Nitrobacter winogradskyi [Takahashi 1994]
- ATP (noncompetitive against acetyl-CoA); Yarrowia lipolytica [Morgunov 1994]
- Ca2+ (in the presence of 2 mM CaCl2, the activity of the enzyme decreases to 73%. The enzyme activity is not detectable in the presence of 100 mM CaCl2); Cyanidioschyzon merolae [Nishii 2023]
- citrate; Yarrowia lipolytica [Morgunov 1994]
- citrate (the enzyme activity decreases to 78% and 37% in the presence of 1 and 5 mM citrate, respectively); Cyanidioschyzon merolae [Nishii 2023]
- CuSO4; Nitrobacter winogradskyi [Takahashi 1994]
- D-serine; Rattus norvegicus [Zanatta 2009]
- Dihydroxyfumarate (substrate acetyl-CoA, competitive; substrate oxaloacetate, competitive); Homo sapiens [Schlachter 2019]
- dihydroxyfumaric acid (competitive inhibition versus acetyl-CoA and versus oxaloacetate); Homo sapiens [Schlachter 2019]
- DL-malate (substrate acetyl-CoA, mixed type inhibition; substrate oxaloacetate, mixed type inhibition); Homo sapiens [Schlachter 2019]
- DL-malic acid (mixed type inhibition versus acetyl-CoA and versus oxaloacetate); Homo sapiens [Schlachter 2019]
- fumarate (the enzyme activity decreases to less than 80% in the presence of 5 mM fumarate); Cyanidioschyzon merolae [Nishii 2023]
- HgCl2; Nitrobacter winogradskyi [Takahashi 1994]
- K+ (in the presence of 100 mM KCl, the activity of the enzyme decreases to 19%); Cyanidioschyzon merolae [Nishii 2023]
- malate (the enzyme activity decreases to less than 80% in the presence of 5 mM malate); Cyanidioschyzon merolae [Nishii 2023]
- Maleate (substrate acetyl-CoA, mixed type inhibition; substrate oxaloacetate, mixed type inhibition); Homo sapiens [Schlachter 2019]
- Maleic acid (mixed type inhibition versus acetyl-CoA and versus oxaloacetate); Homo sapiens [Schlachter 2019]
- Mg2+ (in the presence of 2 mM MgCl2, the activity of the enzyme decreases to 71%. The enzyme activity is not detectable in the presence of 100 mM MgCl2); Cyanidioschyzon merolae [Nishii 2023]
- Mn2+ (in the presence of 2 mM MnCl2, the activity of the enzyme decreases to 34%. The enzyme activity is not detectable in the presence of 100 mM MnCl2); Cyanidioschyzon merolae [Nishii 2023]
- Na+ (in the presence of 100 mM NaCl, the activity of the enzyme decreases to 18%); Cyanidioschyzon merolae [Nishii 2023]
- NADH (in the presence of 5 mM NADH, the activity of the enzyme decreases to 42%); Cyanidioschyzon merolae [Nishii 2023]
- NADH (no effect); Solanum lycopersicum, Nitrobacter winogradskyi [Jeffery 1988, Takahashi 1994]
- Ouabain (activity was inhibited immediately after the administration of ouabain in the prefrontal cortex at the doses of 0.01 mM and 0.1 mM); Rattus norvegicus [Freitas 2010]
- phosphoenolpyruvate (the enzyme activity decreases to 65% in the presence of 5 mM phosphoenolpyruvate); Cyanidioschyzon merolae [Nishii 2023]
- potassium hydroxycitrate (competitive inhibition versus acetyl-CoA and versus oxaloacetate; substrate acetyl-CoA, competitive; substrate oxaloacetate, competitive); Homo sapiens [Schlachter 2019]
- propionate (competitive inhibition versus oxaloacetate, mixed type inhibition versus acetyl-CoA; substrate acetyl-CoA, competitive; substrate oxaloacetate, competitive); Homo sapiens [Schlachter 2019]
- SDS (strong inhibition); Nitrobacter winogradskyi [Takahashi 1994]

Ki:
- 14.2 mM for DL-malate (substrate oxaloacetate, pH 8.0, temperature not specified in the publication); Homo sapiens [Schlachter 2019]
- 14.2 mM for DL-malic acid (pH 8.0, temperature not specified in the publication, substrate: oxaloacetate); Homo sapiens [Schlachter 2019]
- 14.6 mM for potassium hydroxycitrate (pH 8.0, temperature not specified in the publication, substrate: propionyl-CoA); Homo sapiens [Schlachter 2019]
- 14.6 mM for potassium hydroxycitrate (substrate acetyl-CoA, pH 8.0, temperature not specified in the publication); Homo sapiens [Schlachter 2019]
- 17.5 mM for Maleate (substrate acetyl-CoA, pH 8.0, temperature not specified in the publication); Homo sapiens [Schlachter 2019]
- 17.5 mM for Maleic acid (pH 8.0, temperature not specified in the publication, substrate: propionyl-CoA); Homo sapiens [Schlachter 2019]
- 20 mM for Maleate (substrate oxaloacetate, pH 8.0, temperature not specified in the publication); Homo sapiens [Schlachter 2019]
- 20 mM for Maleic acid (pH 8.0, temperature not specified in the publication, substrate: oxaloacetate); Homo sapiens [Schlachter 2019]
- 21.2 mM for 3-phosphonopropionic acid (pH 8.0, temperature not specified in the publication, substrate: propionyl-CoA); Homo sapiens [Schlachter 2019]
- 21.2 mM for 3-phosphopropionate (substrate acetyl-CoA, pH 8.0, temperature not specified in the publication); Homo sapiens [Schlachter 2019]
- 22.3 mM for 3,3-thiodipropionate (substrate acetyl-CoA, pH 8.0, temperature not specified in the publication); Homo sapiens [Schlachter 2019]
- 22.3 mM for 3,3-thiodipropionic acid (pH 8.0, temperature not specified in the publication, substrate: propionyl-CoA); Homo sapiens [Schlachter 2019]
- 24.2 mM for 3,3-thiodipropionate (substrate oxaloacetate, pH 8.0, temperature not specified in the publication); Homo sapiens [Schlachter 2019]
- 24.2 mM for 3,3-thiodipropionic acid (pH 8.0, temperature not specified in the publication, substrate: oxaloacetate); Homo sapiens [Schlachter 2019]
- 25.1 mM for propionate (pH 8.0, temperature not specified in the publication, substrate: propionyl-CoA); Homo sapiens [Schlachter 2019]
- 25.1 mM for propionate (substrate acetyl-CoA, pH 8.0, temperature not specified in the publication); Homo sapiens [Schlachter 2019]
- 28.1 mM for propionate (pH 8.0, temperature not specified in the publication, substrate: oxaloacetate); Homo sapiens [Schlachter 2019]
- 28.1 mM for propionate (substrate oxaloacetate, pH 8.0, temperature not specified in the publication); Homo sapiens [Schlachter 2019]
- 6.5 mM for DL-malate (substrate acetyl-CoA, pH 8.0, temperature not specified in the publication); Homo sapiens [Schlachter 2019]
- 6.5 mM for DL-malic acid (pH 8.0, temperature not specified in the publication, substrate: propionyl-CoA); Homo sapiens [Schlachter 2019]
- 71.7 mM for 3-phosphonopropionic acid (pH 8.0, temperature not specified in the publication, substrate: oxaloacetate); Homo sapiens [Schlachter 2019]
- 71.7 mM for 3-phosphopropionate (substrate oxaloacetate, pH 8.0, temperature not specified in the publication); Homo sapiens [Schlachter 2019]
- 73 mM for Dihydroxyfumarate (substrate acetyl-CoA, pH 8.0, temperature not specified in the publication); Homo sapiens [Schlachter 2019]
- 73 mM for dihydroxyfumaric acid (pH 8.0, temperature not specified in the publication, substrate: propionyl-CoA); Homo sapiens [Schlachter 2019]
- 8 mM for potassium hydroxycitrate (pH 8.0, temperature not specified in the publication, substrate: oxaloacetate); Homo sapiens [Schlachter 2019]
- 8 mM for potassium hydroxycitrate (substrate oxaloacetate, pH 8.0, temperature not specified in the publication); Homo sapiens [Schlachter 2019]
- 90.5 mM for Dihydroxyfumarate (substrate oxaloacetate, pH 8.0, temperature not specified in the publication); Homo sapiens [Schlachter 2019]
- 90.5 mM for dihydroxyfumaric acid (pH 8.0, temperature not specified in the publication, substrate: oxaloacetate); Homo sapiens [Schlachter 2019]

KM:
- 0.0036 mM for oxaloacetate (pH 8.0, temperature not specified in the publication, wild-type enzyme); Homo sapiens [Schlachter 2019]
- 0.0036 mM for oxaloacetate (wild-type, pH 8.0, temperature not specified in the publication); Homo sapiens [Schlachter 2019]
- 0.0039 mM for oxaloacetate (without any effector, at pH 7.8 and 48°C); Cyanidioschyzon merolae [Nishii 2023]
- 0.005 mM for acetyl-CoA (wild-type); Sus scrofa [Kurz 1995]
- 0.005 mM for oxaloacetate; Yarrowia lipolytica [Morgunov 1994]
- 0.0057 mM for oxaloacetate (mutant A348G, pH 8.0, temperature not specified in the publication); Homo sapiens [Schlachter 2019]
- 0.0057 mM for oxaloacetate (pH 8.0, temperature not specified in the publication, mutant enzyme G348G); Homo sapiens [Schlachter 2019]
- 0.0059 mM for oxaloacetate (wild-type); Sus scrofa [Kurz 1995]
- 0.006 mM for oxaloacetate (without any effector, at pH 6.5 and 48°C); Cyanidioschyzon merolae [Nishii 2023]
- 0.0063 mM for oxaloacetate (in the presence of 5 mM MgCl2, at pH 7.8 and 48°C); Cyanidioschyzon merolae [Nishii 2023]
- 0.0077 mM for acetyl-CoA (pH 8.0, temperature not specified in the publication, wild-type enzyme); Homo sapiens [Schlachter 2019]
- 0.0077 mM for acetyl-CoA (wild-type, pH 8.0, temperature not specified in the publication); Homo sapiens [Schlachter 2019]
- 0.0077 mM for oxaloacetate (in the presence of 50 mM KCl, at pH 7.8 and 48°C); Cyanidioschyzon merolae [Nishii 2023]
- 0.01 mM for acetyl-CoA; Yarrowia lipolytica [Morgunov 1994]
- 0.0104 mM for acetyl-CoA (mutant A348G, pH 8.0, temperature not specified in the publication); Homo sapiens [Schlachter 2019]
- 0.0104 mM for acetyl-CoA (pH 8.0, temperature not specified in the publication, mutant enzyme G348G); Homo sapiens [Schlachter 2019]
- 0.0179 mM for acetyl-CoA (without any effector, at pH 6.5 and 48°C); Cyanidioschyzon merolae [Nishii 2023]
- 0.018 mM for acetyl-CoA; Solanum lycopersicum [Jeffery 1988]
- 0.019 mM for oxaloacetate; Solanum lycopersicum [Jeffery 1988]
- 0.0264 mM for acetyl-CoA (without any effector, at pH 7.8 and 48°C); Cyanidioschyzon merolae [Nishii 2023]
- 0.027 mM for oxaloacetate; Nitrobacter winogradskyi [Takahashi 1994]
- 0.0315 mM for acetyl-CoA (in the presence of 5 mM MgCl2, at pH 7.8 and 48°C); Cyanidioschyzon merolae [Nishii 2023]
- 0.043 mM for oxaloacetate (mutant H320G); Sus scrofa [Kurz 1995]
- 0.0478 mM for acetyl-CoA (in the presence of 50 mM KCl, at pH 7.8 and 48°C); Cyanidioschyzon merolae [Nishii 2023]
- 0.089 mM for acetyl-CoA (mutant H320G); Sus scrofa [Kurz 1995]
- 0.41 mM for acetyl-CoA; Nitrobacter winogradskyi [Takahashi 1994]
- 10 mM for acetyl-CoA; Yarrowia lipolytica [Morgunov 1994]
- 5 mM for oxaloacetate; Yarrowia lipolytica [Morgunov 1994]

kcat:
- 0.275 s-1 for oxaloacetate (mutant H320G); Sus scrofa [Kurz 1995]
- 107.3 s-1 for acetyl-CoA (in the presence of 5 mM MgCl2, at pH 7.8 and 48°C); Cyanidioschyzon merolae [Nishii 2023]
- 111 s-1 for oxaloacetate (mutant A348G, pH 8.0, temperature not specified in the publication); Homo sapiens [Schlachter 2019]
- 111 s-1 for oxaloacetate (pH 8.0, temperature not specified in the publication, mutant enzyme G348G); Homo sapiens [Schlachter 2019]
- 117 s-1 for acetyl-CoA (mutant A348G, pH 8.0, temperature not specified in the publication); Homo sapiens [Schlachter 2019]
- 117 s-1 for acetyl-CoA (pH 8.0, temperature not specified in the publication, mutant enzyme G348G); Homo sapiens [Schlachter 2019]
- 117.5 s-1 for oxaloacetate (without any effector, at pH 7.8 and 48°C); Cyanidioschyzon merolae [Nishii 2023]
- 118.5 s-1 for acetyl-CoA (without any effector, at pH 7.8 and 48°C); Cyanidioschyzon merolae [Nishii 2023]
- 123.6 s-1 for oxaloacetate (in the presence of 50 mM KCl, at pH 7.8 and 48°C); Cyanidioschyzon merolae [Nishii 2023]
- 134.2 s-1 for acetyl-CoA (in the presence of 50 mM KCl, at pH 7.8 and 48°C); Cyanidioschyzon merolae [Nishii 2023]
- 167 s-1 for oxaloacetate (wild-type); Sus scrofa [Kurz 1995]
- 208 s-1 for oxaloacetate (pH 8.0, temperature not specified in the publication, wild-type enzyme); Homo sapiens [Schlachter 2019]
- 208 s-1 for oxaloacetate (wild-type, pH 8.0, temperature not specified in the publication); Homo sapiens [Schlachter 2019]
- 260 s-1 for acetyl-CoA (pH 8.0, temperature not specified in the publication, wild-type enzyme); Homo sapiens [Schlachter 2019]
- 260 s-1 for acetyl-CoA (wild-type, pH 8.0, temperature not specified in the publication); Homo sapiens [Schlachter 2019]
- 74.3 s-1 for acetyl-CoA (without any effector, at pH 6.5 and 48°C); Cyanidioschyzon merolae [Nishii 2023]
- 74.6 s-1 for oxaloacetate (without any effector, at pH 6.5 and 48°C); Cyanidioschyzon merolae [Nishii 2023]
- 98.3 s-1 for oxaloacetate (in the presence of 5 mM MgCl2, at pH 7.8 and 48°C); Cyanidioschyzon merolae [Nishii 2023]

kcat/KM:
- 11000 mM-1 s-1 for acetyl-CoA (mutant A348G, pH 8.0, temperature not specified in the publication); Homo sapiens [Schlachter 2019]
- 11000 mM-1 s-1 for acetyl-CoA (pH 8.0, temperature not specified in the publication, mutant enzyme G348G); Homo sapiens [Schlachter 2019]
- 19000 mM-1 s-1 for oxaloacetate (mutant A348G, pH 8.0, temperature not specified in the publication); Homo sapiens [Schlachter 2019]
- 19000 mM-1 s-1 for oxaloacetate (pH 8.0, temperature not specified in the publication, mutant enzyme G348G); Homo sapiens [Schlachter 2019]
- 34000 mM-1 s-1 for acetyl-CoA (pH 8.0, temperature not specified in the publication, wild-type enzyme); Homo sapiens [Schlachter 2019]
- 34000 mM-1 s-1 for acetyl-CoA (wild-type, pH 8.0, temperature not specified in the publication); Homo sapiens [Schlachter 2019]
- 59000 mM-1 s-1 for oxaloacetate (pH 8.0, temperature not specified in the publication, wild-type enzyme); Homo sapiens [Schlachter 2019]
- 59000 mM-1 s-1 for oxaloacetate (wild-type, pH 8.0, temperature not specified in the publication); Homo sapiens [Schlachter 2019]

Specific activity:
- activity in trained and untrained skeletal muscle, highest in acutely trained muscle due to mitochondrial membrane breakdown, mechanism; Homo sapiens [Leek 2001]
- 0.076 µmol/min/mg (citrate synthase deficient strain); Rattus norvegicus [Ullian 2000]
- 108 µmol/min/mg (purified enzyme); Solanum lycopersicum [Jeffery 1988]
- 161.2 µmol/min/mg; Yarrowia lipolytica [Morgunov 1994]
- 24 µmol/min/mg (purified enzyme); Nitrobacter winogradskyi [Takahashi 1994]

Function:
- sequences and structures of citrate synthases from the psychrophile Arthobacter Ds2-3R, from chicken, and from the hyperthermophile Pyrococcus furiosus are compared. The three enzymes share similar packing, burial of nonpolar surface area, and main-chain hydrogen bonding. However, both psychrophilic and hyperthermophilic citrate synthases contain more charged residues, salt bridges, and salt-bridge networks than the mesophile. The electrostatic free energy contributions toward protein stability by individual charged residues show greater variabilities in the psychrophilic citrate synthase than in the hyperthermophilic enzyme. The charged residues in the active-site regions of the psychrophile are more destabilizing than those in the active-site regions of the hyperthermophile.In the hyperthermophilic enzyme, salt bridges and their networks largely cluster in the active-site regions and at the dimer interface. In contrast, in the psychrophile, they are more dispersed throughout the structure. On average, salt bridges and their networks provide greater electrostatic stabilization to the thermophilic citrate synthase at 100°C than to the psychrophilic enzyme at 0°C. Electrostatics appears to play an important role in both heat and cold adaptation of citrate synthase. However, remarkably, the role may be different in the two types of enzyme: In the hyperthermophile, it may contribute to the integrity of both the protein dimer and the active site by possibly countering conformational disorder at high temperatures. On the other hand, in the psychrophile at low temperatures, electrostatics may contribute to enhance protein solvation and to ensure active-site flexibility; Pyrococcus furiosus, Gallus gallus [Kumar 2004]
- sequences and structures of citrate synthases from the psychrophile antarctic bacterium DS2-3R, from chicken, and from the hyperthermophile Pyrococcus furiosus are compared. The three enzymes share similar packing, burial of nonpolar surface area, and main-chain hydrogen bonding. However, both psychrophilic and hyperthermophilic citrate synthases contain more charged residues, salt bridges, and salt-bridge networks than the mesophile. The electrostatic free energy contributions toward protein stability by individual charged residues show greater variabilities in the psychrophilic citrate synthase than in the hyperthermophilic enzyme. The charged residues in the active-site regions of the psychrophile are more destabilizing than those in the active-site regions of the hyperthermophile.In the hyperthermophilic enzyme, salt bridges and their networks largely cluster in the active-site regions and at the dimer interface. In contrast, in the psychrophile, they are more dispersed throughout the structure. On average, salt bridges and their networks provide greater electrostatic stabilization to the thermophilic citrate synthase at 100°C than to the psychrophilic enzyme at 0°C. Electrostatics appears to play an important role in both heat and cold adaptation of citrate synthase. However, remarkably, the role may be different in the two types of enzyme: In the hyperthermophile, it may contribute to the integrity of both the protein dimer and the active site by possibly countering conformational disorder at high temperatures. On the other hand, in the psychrophile at low temperatures, electrostatics may contribute to enhance protein solvation and to ensure active-site flexibility; antarctic bacterium DS2-3R [Kumar 2004]
- malfunction citrate synthase activity reduction leads to a strong L-lysine accumulation; Corynebacterium glutamicum [van Ooyen 2012]
- metabolism (Clostridium thermocellum carries both Re- and Si-citrate synthases, i.e. EC 2.3.3.3 and EC 2.3.3.1, respectively, to initiate the tricarboxic acid cycle); Acetivibrio thermocellus [Xiong 2018]
- metabolism (citrate synthase is a key enzyme of the citric acid cycle that provides energy for cellular function. Additionally, the enzyme plays a critical role in providing citrate derived acetyl-CoA for lipogenesis and cholesterologenesis); Mus musculus, Homo sapiens [Crumbley 2012]
- metabolism the enzyme is required for both tricarboxylic acid and glyoxylic acid cycle activity; Corynebacterium glutamicum [van Ooyen 2011]
- physiological function (during high-fat diet feeding, glucose tolerance of mice decreases progressively and to a greater extent in females with low citrate synthase activity compared to wild-type females, with males showing a similar trend. Body weight and fat gain does not differ between low CS activity and wild-type mice. After an 18 h incubation in 0.8 mM palmitate, C2C12 muscle cells with about 50% shRNA-mediated reduction in CS activity show lower viability and increased levels of cleaved caspase-3 compared to the scramble shRNA treated C2C12 cells); Mus musculus [Alhindi 2019]
- physiological function (the citrate synthase gene is a direct retinoic acid receptor-related orphan receptor alpha target and one mechanism by which retinoic acid receptor-related orphan receptor alpha regulates lipid metabolism is via regulation of citrate synthase expression); Mus musculus, Homo sapiens [Crumbley 2012]

References:
[Jeffery 1988] Jeffery, D.; Goodenough, P.W.; Weitzman, P.D.J. Citrate synthase and malate dehydrogenase from tomato fruit (1988), Phytochemistry, 27, 41-44.
[Kurz 1995] Kurz, L.C.; Shah, S.; Frieden, C.; Nakra, T.; Stein, R.E.; Drysdale, G.R.; Evans, C.T.; Srere, P.A. Catalytic strategy of citrate synthase: subunit interactions revealed as a consequence of a single amino acid change in the oxaloacetate binding site (1995), Biochemistry, 34, 13278-13288.
[Takahashi 1994] Takahashi, R.; Usui, K.; Sakuraba, T.; Tokuyama, T. Purification and some properties of citrate synthase from a nitrite-oxidising chemoautotroph, Nitrobacter agilis ATCC 14123 (1994), J. Ferment. Bioeng., 77, 97-99.
[Morgunov 1994] Morgunov, I.G.; Sharishev, A.A.; Mikulinskaya, O.V.; Sokolov, D.M.; Finogenova, T.V. Isolation, purification and some properties of citrate synthase from citric acid-accumulating yeasts Yarrowia (Candida) lipolytica (1994), Biokhimiya, 59, 1320-1329.
[Kelly 1992] Kelly, S.M.; Price, N.C. Reactivation of denatured citrate synthase (1992), Int. J. Biochem., 24, 627-630.
[Sylven 1989] Sylven, C.; Kallner, A.; Jansson, F. Regional distribution of citrate synthase and lactate dehydrogenase isoenzymes in the bovine heart (1989), Acta Physiol. Scand., 136, 331-337.
[Ullian 2000] Ullian, M.E.; Robinson, C.J.; Evans, C.T.; Melnick, J.Z.; Fitzgibbon, W.R. Role of citrate synthase in aldosterone-mediated sodium reabsorption (2000), Hypertension, 35, 875-879.
[Winger 2000] Winger, Q.A.; Hill, J.R.; Watson, A.J.; Westhusin, M.E. Characterization of a bovine cDNA encoding citrate synthase, and presence of citrate synthase mRNA during bovine pre-attachment development (2000), Mol. Reprod. Dev., 55, 14-19.
[Leek 2001] Leek, B.T.; Mudaliar, S.R.; Henry, R.; Mathieu-Costello, O.; Richardson, R.S. Effect of acute exercise on citrate synthase activity in untrained and trained human skeletal muscle (2001), Am. J. Physiol., 280, R441-447.
[Schlichtholz 2005] Schlichtholz, B.; Turyn, J.; Goyke, E.; Biernacki, M.; Jaskiewicz, K.; Sledzinski, Z.; Swierczynski, J. Enhanced citrate synthase activity in human pancreatic cancer (2005), Pancreas, 30, 99-104.
[Chow 2005] Chow, K.M.; Ma, Z.; Cai, J.; Pierce, W.M.; Hersh, L.B. Nardilysin facilitates complex formation between mitochondrial malate dehydrogenase and citrate synthase (2005), Biochim. Biophys. Acta, 1723, 292-301.
[Ahrman 2007] Ahrman, E.; Gustavsson, N.; Hultschig, C.; Boelens, W.C.; Emanuelsson, C.S. Small heat shock proteins prevent aggregation of citrate synthase and bind to the N-terminal region which is absent in thermostable forms of citrate synthase (2007), Extremophiles, 11, 659-666.
[Mishra 2005] Mishra, R.; Seckler, R.; Bhat, R. Efficient refolding of aggregation-prone citrate synthase by polyol osmolytes: how well are protein folding and stability aspects coupled? (2005), J. Biol. Chem., 280, 15553-15560.
[van der Kamp 2008] van der Kamp, M.W.; Perruccio, F.; Mulholland, A.J. High-level QM/MM modelling predicts an arginine as the acid in the condensation reaction catalysed by citrate synthase (2008), Chem. Commun. (Camb. ), 2008, 1874-1876.
[da Silva Pimenta 2007] da Silva Pimenta, A.; Lambertucci, R.H.; Gorjao, R.; Dos Reis Silveira, L.; Curi, R. Effect of a single session of electrical stimulation on activity and expression of citrate synthase and antioxidant enzymes in rat soleus muscle (2007), Eur. J. Appl. Physiol., 102, 119-126.
[Kohn 2007] Kohn, T.A.; Myburgh, K.H. Regional specialization of rat quadriceps myosin heavy chain isoforms occurring in distal to proximal parts of middle and deep regions is not mirrored by citrate synthase activity (2007), J. Anat., 210, 8-18.
[Beard 2008] Beard, D.A.; Vinnakota, K.C.; Wu, F. Detailed enzyme kinetics in terms of biochemical species: study of citrate synthase (2008), PLoS ONE, 3, e1825.
[Correa 2007] Correa, C.; Amboni, G.; Assis, L.C.; Martins, M.R.; Kapczinski, F.; Streck, E.L.; Quevedo, J. Effects of lithium and valproate on hippocampus citrate synthase activity in an animal model of mania (2007), Prog. Neuropsychopharmacol. Biol. Psychiatry, 31, 887-891.
[Zanatta 2009] Zanatta, A.; Schuck, P.F.; Viegas, C.M.; Knebel, L.A.; Busanello, E.N.; Moura, A.P.; Wajner, M. In vitro evidence that D-serine disturbs the citric acid cycle through inhibition of citrate synthase activity in rat cerebral cortex (2009), Brain Res., 1298, 186-193.
[Cheng 2009] Cheng, T.L.; Liao, C.C.; Tsai, W.H.; Lin, C.C.; Yeh, C.W.; Teng, C.F.; Chang, W.T. Identification and characterization of the mitochondrial targeting sequence and mechanism in human citrate synthase (2009), J. Cell. Biochem., 107, 1002-1015.
[Weina 2009] Weina, G.; Yue, M.; Xie, B.; Wan, F.; Guo, J. Inhibition of citrate synthase thermal aggregation in vitro by recombinant small heat shock proteins (2009), J. Microbiol. Biotechnol., 19, 1628-1634.
[van Ooyen 2012] van Ooyen, J.; Noack, S.; Bott, M.; Reth, A.; Eggeling, L. Improved L-lysine production with Corynebacterium glutamicum and systemic insight into citrate synthase flux and activity (2012), Biotechnol. Bioeng., 109, 2070-2081.
[van Ooyen 2011] van Ooyen, J.; Emer, D.; Bussmann, M.; Bott, M.; Eikmanns, B.J.; Eggeling, L. Citrate synthase in Corynebacterium glutamicum is encoded by two gltA transcripts which are controlled by RamA, RamB, and GlxR (2011), J. Biotechnol., 154, 140-148.
[Freitas 2010] Freitas, T.P.; Rezin, G.T.; Goncalves, C.L.; Jeremias, G.C.; Gomes, L.M.; Scaini, G.; Teodorak, B.P.; Valvassori, S.S.; Quevedo, J.; Streck, E.L. Evaluation of citrate synthase activity in brain of rats submitted to an animal model of mania induced by ouabain (2010), Mol. Cell. Biochem., 341, 245-249.
[Agostinho 2011] Agostinho, F.R.; Reus, G.Z.; Stringari, R.B.; Ribeiro, K.F.; Ferraro, A.K.; Benedet, J.; Rochi, N.; Scaini, G.; Streck, E.L.; Quevedo, J. Treatment with olanzapine, fluoxetine and olanzapine/fluoxetine alters citrate synthase activity in rat brain (2011), Neurosci. Lett., 487, 278-281.
[Crumbley 2012] Crumbley, C.; Wang, Y.; Banerjee, S.; Burris, T.P. Regulation of expression of citrate synthase by the retinoic acid receptor-related orphan receptor alpha (RORalpha) (2012), PLoS ONE, 7, e33804.
[Kim 2015] Kim, M.; Le, H.M.; Xie, X.; Feng, X.; Tang, Y.J.; Mouttaki, H.; McInerney, M.J.; Buckel, W. Two pathways for glutamate biosynthesis in the syntrophic bacterium Syntrophus aciditrophicus (2015), Appl. Environ. Microbiol., 81, 8434-8444.
[Kim 2013] Kim, M.; Le, H.; McInerney, M.J.; Buckel, W. Identification and characterization of re-citrate synthase in Syntrophus aciditrophicus (2013), J. Bacteriol., 195, 1689-1696.
[Kumar 2004] Kumar, S.; Nussinov, R. Different roles of electrostatics in heat and in cold Adaptation by citrate synthase (2004), ChemBioChem, 5, 280-290 .
[Schlachter 2019] Schlachter, C.R.; Klapper, V.; Radford, T.; Chruszcz, M. Comparative studies of Aspergillus fumigatus 2-methylcitrate synthase and human citrate synthase (2019), Biol. Chem., 400, 1567-1581 .
[Xiong 2018] Xiong, W.; Lo, J.; Chou, K.; Wu, C.; Magnusson, L.; Dong, T.; Maness, P. Isotope-assisted metabolite analysis sheds light on central carbon metabolism of a model cellulolytic bacterium Clostridium thermocellum (2018), Front. Microbiol., 9, 1947 .
[Alhindi 2019] Alhindi, Y.; Vaanholt, L.M.; Al-Tarrah, M.; Gray, S.R.; Speakman, J.R.; Hambly, C.; Alanazi, B.S.; Gabriel, B.M.; Lionikas, A.; Ratkevicius, A. Low citrate synthase activity is associated with glucose intolerance and lipotoxicity (2019), J. Nutr. Metab., 2019, 8594825 .
[Nishii 2023] Nishii, M.; Ito, S.; Osanai, T. Citrate synthase from Cyanidioschyzon merolae exhibits high oxaloacetate and acetyl-CoA catalytic efficiency (2023), Plant Mol. Biol., 111, 429-438.